Reaction: propanoate (MNXM1094052) + PVA (MNXM734301) = Vinyl propionate (MNXM169415) + H2O (WATER)
Not balanced or not checked.
Compounds:
- propanoate (MNXM1094052; chebi:17272), C3H5O2, charge -1, SMILES CCC(=O)[O-]
- PVA (MNXM734301; seedM:cpd11793)
- Vinyl propionate (MNXM169415; sabiorkM:28990), C5H8O2, charge 0, SMILES C=COC(=O)CC
- H2O (WATER; mnx:WATER), H2O, charge 0, SMILES [H]O[H]

The same reaction in each source database:
- SABIO-RK: H2O + Vinyl propionate = Propanoate + Polyvinyl alcohol

Names: carboxylesterase
EC numbers: 3.1.1.1 (carboxylesterase)
Source identifiers: SABIO-RK 13572
MetaNetX MNXR132143
